A mathematical model


Rules and equations
- d(v)/dt = (i - (ina(v, m, h, ena, gna) + ikdr(v, n, ek, gkdr) + il(v, el, gl)) + p0 * pulse(t - taup, sigma) + eps * (u1 - v) / dx) / c
- d(m)/dt = am(v, amhalf, amphi, amwidth) * (1 - m) - bm(v, bmhalf, bmphi, bmwidth) * m
- d(n)/dt = an(v, anhalf, anphi, anwidth) * (1 - n) - bn(v, bnhalf, bnphi, bnwidth) * n
- d(h)/dt = ah(v, ahhalf, ahphi, ahwidth) * (1 - h) - bh(v, bhhalf, bhphi, bhwidth) * h
- d(x)/dt = (-x + 0.5 * (1 + tanh((v - thresh) / 3))) / taur
- d(y)/dt = (-y + x) / taud
- d(u1)/dt = ((lambda / dx)^2 * (u2 - 2 * u1 + v) - ild(u1, el)) / tau + p1 * pulse(t - taup, sigma)
- d(taup)/dt = 0
- u51 = (c1 + b1 * u50 / dx) / (a1 + b1 / dx)
- prc = t0 - t
- t = time

Functions
- max(x, y) = {x if x > y; otherwise y}
- min(x, y) = {x if x < y; otherwise y}
- heav(x) = {0 if x < 0; 0.5 if x = 0; 1 if x > 0; otherwise 0}
- mod(x, y) = {x - y * ceiling(x / y) if x < 0 xor y < 0; otherwise x - y * floor(x / y)}
- am(v, amhalf, amphi, amwidth) = amphi * (v - amhalf) / (1 - exp((-(v - amhalf)) / amwidth))
- bm(v, bmhalf, bmphi, bmwidth) = bmphi * exp((-(v - bmhalf)) / bmwidth)
- ah(v, ahhalf, ahphi, ahwidth) = ahphi * exp((-(v - ahhalf)) / ahwidth)
- bh(v, bhhalf, bhphi, bhwidth) = bhphi / (1 + exp((-(v - bhhalf)) / bhwidth))
- an(v, anhalf, anphi, anwidth) = anphi * (v - anhalf) / (1 - exp((-(v - anhalf)) / anwidth))
- bn(v, bnhalf, bnphi, bnwidth) = bnphi * exp((-(v - bnhalf)) / bnwidth)
- ina(v, m, h, ena, gna) = gna * m^3 * h * (v - ena)
- ikdr(v, n, ek, gkdr) = gkdr * n^4 * (v - ek)
- il(v, el, gl) = gl * (v - el)
- ild(v, el) = v - el
- pulse(t, sigma) = heav(t) * heav(sigma - t)

Parameters
ek (ek = -77) = -77; ena (ena = 50) = 50; el (el = -54.4) = -54.4; gl (gl = .3) = 0.3; gkdr (gkdr = 36) = 36; gna (gna = 120) = 120; i (i = 11) = 11; c (c = 1.) = 1; amphi (amphi = .1) = 0.1; amhalf (amhalf = -40) = -40; amwidth (amwidth = 10) = 10; bmphi (bmphi = 4) = 4
bmhalf (bmhalf = -65) = -65; bmwidth (bmwidth = 18) = 18; ahphi (ahphi = 0.07) = 0.07; ahhalf (ahhalf = -65) = -65; ahwidth (ahwidth = 20) = 20; bhphi (bhphi = 1) = 1; bhhalf (bhhalf = -35) = -35; bhwidth (bhwidth = 10) = 10; anphi (anphi = .01) = 0.01; anhalf (anhalf = -55) = -55; anwidth (anwidth = 10) = 10; bnphi (bnphi = .125) = 0.125
bnhalf (bnhalf = -65) = -65; bnwidth (bnwidth = 80) = 80; taur (taur = 1) = 1; taud (taud = 3) = 3; thresh (thresh = -30) = -30; x (x = .001) = 0.001; y (y = .001) = 0.001; lambda (lambda = 1) = 1; tau (tau = 10) = 10; dx (dx = .1) = 0.1; c1 (c1 = 0) = 0; a1 (a1 = 0) = 0
b1 (b1 = 1) = 1; c0 (c0 = 0) = 0; a0 (a0 = 0) = 0; b0 (b0 = 1) = 1; eps (eps = .025) = 0.025; sigma (sigma = .05) = 0.05; t0 (t0 = 14.45) = 14.45; p[0..50] = 0 = 0; v = 0; m = 0; n = 0; h = 0
u1 = 0;  = 0; taup = 0

This is TypeIISomaPassiveCableFig1.ode (SBML model, repository matthiaskoenig/sbmlutils).



XPP model
This model was converted from XPP ode format to SBML using sbmlutils-0.1.5a6.
# Soma is Hodgkin-Huxley p Ek=-77,Ena=50, El=-54.4 p gl=.3,gkdr=36,gna=120 p i=11 p C=1.
p amphi=.1,amhalf=-40,amwidth=10 p bmphi=4,bmhalf=-65,bmwidth=18 p ahphi=0.07,ahhalf=-65,ahwidth=20 p bhphi=1,bhhalf=-35,bhwidth=10 p anphi=.01,anhalf=-55,anwidth=10 p bnphi=.125,bnhalf=-65,bnwidth=80
# functions am(v)=amphi*(v-amhalf)/(1-exp(-(v-amhalf)/amwidth)) bm(v)=bmphi*exp(-(v-bmhalf)/bmwidth) ah(v)=ahphi*exp(-(v-ahhalf)/ahwidth) bh(v)=bhphi/(1+exp(-(v-bhhalf)/bhwidth)) an(v)=anphi*(v-anhalf)/(1-exp(-(v-anhalf)/anwidth)) bn(v)=bnphi*exp(-(v-bnhalf)/bnwidth)
#currents ina(v,m,h)=gna*m^3*h*(v-Ena) ikdr(v,n)=gkdr*n^4*(v-Ek) il(v)=gl*(v-El)
#diff. equ.
v'=(i-(ina(v,m,h)+ikdr(v,n)+il(v))+p0*pulse(t-taup)+eps*(u1-v)/dx)/C m'=am(v)*(1-m)-bm(v)*m n'=an(v)*(1-n)-bn(v)*n h'=ah(v)*(1-h)-bh(v)*h
## synapse parameter taur=1,taud=3,thresh=-30 x'=(-x+.5*(1+tanh((v-thresh)/3.0)))/taur y'=(-y+x)/taud init x=.001, y=.001
Ild(V)=V-El
# cable equation
u1'=((lambda/dx)^2*(u2-2*u1+v)-Ild(u1))/tau+p1*pulse(t-taup) u[2..50]'= ((lambda/dx)^2*(u[j+1]-2*u[j]+u[j-1])-Ild(u[j]))/tau +p[j]*pulse(t-taup) u51=(c1+b1*u50/dx)/(a1+b1/dx)
par lambda=1,tau=10,dx=.1,c1=0,a1=0,b1=1,c0=0,a0=0,b0=1,eps=.025
pulse(t)=heav(t)*heav(sigma-t) par sigma=.05 par t0=14.45 aux prc=t0-t taup'=0
p p[0..50]=0
@ total=300,xlo=0,xhi=300,ylo=-100,yhi=60,dt=0.05,bounds=10000000
d
This file has been produced by sbmlutils.
Copyright © 2017 Matthias Koenig
Redistribution and use of any part of this model, with or without modification, are permitted provided that the following conditions are met:
Redistributions of this SBML file must retain the above copyright notice, this list of conditions and the following disclaimer.
Redistributions in a different form must reproduce the above copyright notice, this list of conditions and the following disclaimer in the documentation and/or other materials provided with the distribution.